MNXR104622: Succinate transport via proton symport

Reaction: PMF [side 1] + succinate [side 1] = PMF [side 2] + succinate [side 2]
Mass and charge balanced. Transport between compartments.
Compounds:
- PMF (MNXM01; mnx:PMF), H, charge 1, SMILES [H+]
- succinate (MNXM25; chebi:30031), C4H4O4, charge -2, SMILES O=C([O-])CCC(=O)[O-]
EC numbers: 2.A.56.-.-

The same reaction in each source database:
- BiGG SUCCt2r (Succinate transport via proton symport): H+ [cytosol] + Succinate [cytosol] = H+ [extracellular] + Succinate [extracellular]
- BiGG SUCCtpp (Succinate transport via diffusion (periplasm to cytosol)): H+ [cytosol] + Succinate [cytosol] = H+ [periplasm] + Succinate [periplasm]
- ModelSEED rxn05654 (Transport of succinate, extracellular; Succinate efflux via proton symport; Transport of succinate; U205; succinate transport via proton symport; succinate transporter in/out via proton symport; succinatetransportviaprotonsymport): Succinate [outside] + H+ [outside] = Succinate [inside] + H+ [inside]
- VMH SUCCt2r: h [extracellular] + Succinate [extracellular] => h [cytosol] + Succinate [cytosol]
- VMH SUCCt2rpp: h [periplasm] + Succinate [periplasm] => h [cytosol] + Succinate [cytosol]
